Tir1p in cell wall organization
Organism: Saccharomyces cerevisiae S288C
Type: Gene Ontology causal activity model
Gene products: TIR1

Activities:
1. structural constituent of cell wall, enabled by TIR1 [PMID 9363789]
   occurs in: fungal-type cell wall [PMID 15781460, PMID 8733242]
   part of: fungal-type cell wall organization [PMID 9363789]